Organism: Carboxydothermus hydrogenoformans (strain ATCC BAA-161 / DSM 6008 / Z-2901)

Sub-pathway: D-glyceraldehyde 3-phosphate and glycerone phosphate from D-glucose
Step 2 of 4: Glucose-6-phosphate isomerase, gene pgi (CHY_0239), UniProt Q3AFH3, EC 5.3.1.9
  alpha-D-glucose 6-phosphate = beta-D-fructose 6-phosphate [RHEA:11816]
  Location: Cytoplasm
  Function: Catalyzes the reversible isomerization of glucose-6-phosphate to fructose-6-phosphate.
  Evidence for the pathway: by sequence model

Sub-pathway: D-glyceraldehyde 3-phosphate from glycerone phosphate
Step 1 of 1: Triosephosphate isomerase, gene tpiA (CHY_0282), UniProt Q3AFD0, EC 5.3.1.1
  D-glyceraldehyde 3-phosphate = dihydroxyacetone phosphate [RHEA:18585]
  Location: Cytoplasm
  Evidence for the pathway: by sequence model

Sub-pathway: pyruvate from D-glyceraldehyde 3-phosphate
Step 2 of 5: Phosphoglycerate kinase, gene pgk (CHY_0281), UniProt Q3AFD1, EC 2.7.2.3
  (2R)-3-phosphoglycerate + ATP = (2R)-3-phospho-glyceroyl phosphate + ADP [RHEA:14801]
  Location: Cytoplasm
  Evidence for the pathway: by sequence model
Step 4 of 5: Enolase, gene eno (CHY_0284), UniProt Q3AFC8, EC 4.2.1.11
  (2R)-2-phosphoglycerate = phosphoenolpyruvate + H2O [RHEA:10164]
  Cofactors: Mg(2+)
  Location: Cytoplasm. Secreted. Cell surface
  Function: Catalyzes the reversible conversion of 2-phosphoglycerate (2-PG) into phosphoenolpyruvate (PEP). It is essential for the degradation of carbohydrates via glycolysis.
  Evidence for the pathway: by sequence model

Pathway: glycolysis (carbohydrate degradation) in Carboxydothermus hydrogenoformans (strain ATCC BAA-161 / DSM 6008 / Z-2901).
